NMBR (neuromedin B receptor)
Signalling relations curated in SPIKE. Organism: Homo sapiens.

Member of: Rhodopsin-beta (family)